pantoate kinase
EC 2.7.1.169
Class: Transferases > Transferring phosphorus-containing groups > Phosphotransferases with an alcohol group as acceptor
Systematic name: ATP:(R)-pantoate 4-phosphotransferase
Also called: PoK; TK2141 protein

Reaction
* ATP + (R)-pantoate = ADP + (R)-4-phosphopantoate

Reactions in KEGG
* ATP + (R)-Pantoate <=> ADP + (R)-4-Phosphopantoate (R09378)

Substrates
* ATP; (R)-pantoate

Products
* ADP; (R)-4-phosphopantoate

Pathways
* Pantothenate and CoA biosynthesis (map00770)
* Metabolic pathways (map01100)

Comment
* The conversion of (R)-pantoate to (R)-4'-phosphopantothenate is part of the pathway leading to biosynthesis of 4'-phosphopantetheine, an essential cofactor of coenzyme A and acyl-carrier protein. In bacteria and eukaryotes this conversion is performed by condensation with beta-alanine, followed by phosphorylation (EC 6.3.2.1 and EC 2.7.1.33, respectively). In archaea the order of these two steps is reversed, and phosphorylation precedes condensation with beta-alanine.

Orthologs
* pantoate kinase (pok, K06982)

History
* EC 2.7.1.169 created 2011

References
* Yokooji Y et al. Pantoate kinase and phosphopantothenate synthetase, two novel enzymes necessary for CoA biosynthesis in the Archaea. J Biol Chem 284:28137-45 (2009) PMID:19666462
